Relations of Homo sapiens GPR32 in Comparative Toxicogenomics Database, through Pathway Commons
Gene-to-gene relations here were derived automatically, often by joining two papers through a shared chemical. They need not mean that one gene acts on the other.

GPR32 has its expression controlled by INS [PMID 28628672].
GPR32 is affected by (+)-catechin [PMID 24763279]; 3-isobutyl-1-methyl-7H-xanthine [PMID 28628672]; benzo[a]pyrene [PMID 27901495]; benzo[e]pyrene [PMID 30157460]; bisphenol A [PMID 28628672, 31601247]; butanal [PMID 26079696]; cadmium atom [PMID 35301059]; carmustine [PMID 15980968]; dexamethasone [PMID 28628672]; hydroquinone O-beta-D-glucopyranoside [PMID 17103032]; indometacin [PMID 28628672]; kojic acid [PMID 16595896]; methapyrilene [PMID 30157460]; paracetamol [PMID 26690555]; valproic acid [PMID 29154799].